L-glutamate + NADPH + ATP + H(+) = L-glutamate 5-semialdehyde + ADP + phosphate + NADP(+)
Rhea reaction RHEA:33207

Left side:
- L-glutamate [L-glutamate(1−)]: CHEBI:29985; formula C5H8NO4, charge -1; SMILES [NH3+][C@@H](CCC(=O)[O-])C(=O)[O-]
- NADPH [NADPH(4−)]: CHEBI:57783; formula C21H26N7O17P3, charge -4; SMILES NC(=O)C1=CN([C@@H]2O[C@H](COP(=O)([O-])OP(=O)([O-])OC[C@H]3O[C@@H](n4cnc5c(N)ncnc54)[C@H](OP(=O)([O-])[O-])[C@@H]3O)[C@@H](O)[C@H]2O)C=CC1
- ATP [ATP(4−)]: CHEBI:30616; formula C10H12N5O13P3, charge -4; SMILES Nc1ncnc2c1ncn2[C@@H]1O[C@H](COP(=O)([O-])OP(=O)([O-])OP(=O)([O-])[O-])[C@@H](O)[C@H]1O
- H(+) [hydron]: CHEBI:15378; formula H, charge 1; SMILES [H+]
Right side:
- L-glutamate 5-semialdehyde [L-glutamic 5-semialdehyde zwitterion]: CHEBI:58066; formula C5H9NO3, charge 0; SMILES [NH3+][C@@H](CCC=O)C(=O)[O-]
- ADP [ADP(3−)]: CHEBI:456216; formula C10H12N5O10P2, charge -3; SMILES Nc1ncnc2c1ncn2[C@@H]1O[C@H](COP(=O)([O-])OP(=O)([O-])[O-])[C@@H](O)[C@H]1O
- phosphate [hydrogenphosphate]: CHEBI:43474; formula HO4P, charge -2; SMILES O=P([O-])([O-])O
- NADP(+) [NADP(3−)]: CHEBI:58349; formula C21H25N7O17P3, charge -3; SMILES NC(=O)c1ccc[n+]([C@@H]2O[C@H](COP(=O)([O-])OP(=O)([O-])OC[C@H]3O[C@@H](n4cnc5c(N)ncnc54)[C@H](OP(=O)([O-])[O-])[C@@H]3O)[C@@H](O)[C@H]2O)c1
Reaction SMILES (left to right): [NH3+][C@@H](CCC(=O)[O-])C(=O)[O-].NC1=NC=NC2=C1N=CN2[C@@H]1O[C@H](COP(=O)([O-])OP(=O)([O-])OP(=O)([O-])[O-])[C@@H](O)[C@H]1O.NC(=O)C1=CN([C@@H]2O[C@H](COP(=O)([O-])OP(=O)([O-])OC[C@H]3O[C@@H](N4C=NC5=C4N=CN=C5N)[C@H](OP(=O)([O-])[O-])[C@@H]3O)[C@@H](O)[C@H]2O)C=CC1.[H+]>>[H]C(=O)CC[C@H]([NH3+])C(=O)[O-].NC1=NC=NC2=C1N=CN2[C@@H]1O[C@H](COP(=O)([O-])OP(=O)([O-])[O-])[C@@H](O)[C@H]1O.O=P([O-])([O-])O.NC(=O)C1=CC=C[N+]([C@@H]2O[C@H](COP(=O)([O-])OP(=O)([O-])OC[C@H]3O[C@@H](N4C=NC5=C4N=CN=C5N)[C@H](OP(=O)([O-])[O-])[C@@H]3O)[C@@H](O)[C@H]2O)=C1
Status: approved, chemically balanced.
Gene Ontology function: GO:0017084 delta1-pyrroline-5-carboxylate synthetase (NADP+) activity
Cross-references: Reactome R-HSA-508040.5
